SCARF2 (Homo sapiens): relations recorded in Comparative Toxicogenomics Database
Pathway Commons computed the links between genes from records about chemicals. Many just mean that two genes share a chemical or a treatment in the cited papers.

SCARF2 has its expression controlled by TGFB1 [PMID 30165855].
SCARF2 is affected by 17beta-estradiol [PMID 30165855]; 2-methylcholine [PMID 21179406]; Arsenic [PMID 25304211]; Arsenic Trioxide [PMID 20458559]; Copper [PMID 24690739]; FR900359 [PMID 37730182]; acrylamide [PMID 32763439]; aflatoxin B1 [PMID 32234424]; aristolochic acid A [PMID 33212167]; benzo[a]pyrene [PMID 27195522, 27901495, 32234424]; butanal [PMID 26079696]; calcitriol [PMID 26485663]; disulfiram [PMID 24690739]; p-chloromercuribenzoic acid [PMID 27188386]; sunitinib [PMID 31533062]; tris(2-butoxyethyl) phosphate [PMID 29024780]; urethane [PMID 28818685]; valproic acid [PMID 29154799]; vanadyl sulfate [PMID 16330358].